(S)-hydroxynitrile lyase
Rhea reaction RHEA:56592

Enzyme classification: EC 4.1.2.47, (S)-hydroxynitrile lyase
Equation: a disubstituted aliphatic (S)-hydroxynitrile = a ketone + hydrogen cyanide
Left side:
- a disubstituted aliphatic (S)-hydroxynitrile [disubstituted aliphatic (S)-cyanohydrin]: CHEBI:140597; formula C2HNOR2, charge 0; SMILES [1*][C@@]([2*])(O)C#N
Right side:
- a ketone [ketone]: CHEBI:17087; formula COR2, charge 0; SMILES [1*]C([2*])=O
- hydrogen cyanide: CHEBI:18407; formula CHN, charge 0; SMILES C#N
Reaction SMILES (left to right): [1*][C@@]([2*])(O)C#N>>[1*]C([2*])=O.C#N
Status: approved, chemically balanced.
Gene Ontology function: GO:0052891 aliphatic (S)-hydroxynitrile lyase activity
Cross-references: KEGG R02811; MetaCyc RXN-11731
General form of 5 reaction(s):
- pentan-2-one + hydrogen cyanide = (2S)-2-hydroxy-2-methylpentanenitrile (RHEA:77471)
- hexan-2-one + hydrogen cyanide = (2S)-2-hydroxy-2-methylhexanenitrile (RHEA:77479)
- heptan-2-one + hydrogen cyanide = (2S)-2-hydroxy-2-methylheptanenitrile (RHEA:77483)
- 4-methylpentan-2-one + hydrogen cyanide = (2S)-2-hydroxy-2,4-dimethylpentanenitrile (RHEA:77487)
- 3,3-dimethylbutan-2-one + hydrogen cyanide = (2S)-2-hydroxy-2-methyl-3,3-dimethylbutanenitrile (RHEA:77491)

Enzymes curated in Swiss-Prot (2 proteins, 2 organisms):
- Manihot esculenta (Cassava) (Jatropha manihot): HNL, (S)-hydroxynitrile lyase (P52705; experimental; PMID:8203915)
- Hevea brasiliensis (Para rubber tree) (Siphonia brasiliensis): HNL, (S)-hydroxynitrile lyase (P52704; curator inference)

Literature: PMID:19006143, PMID:18540112, PMID:18524775, PMID:12616635, PMID:17250917, PMID:15299689, PMID:18204865
